Category: Glycosyltransferase 49 family; Glycosyltransferase 8
Organism: Homo sapiens
Source: UniProt family, family

Members (2):
1. LARGE1, LARGE2